Organism: Azotobacter vinelandii (strain DJ / ATCC BAA-1303)

Member: Acyl carrier protein, gene acpP (Avin_14930), UniProt C1DRH0
  Location: Cytoplasm
  Function: Carrier of the growing fatty acid chain in fatty acid biosynthesis.
  Evidence for the pathway: by sequence model
Member: 3-hydroxydecanoyl-[acyl-carrier-protein] dehydratase, gene fabA (Avin_29050), UniProt C1DLY7, EC 4.2.1.59, 5.3.3.14
  a (3R)-hydroxyacyl-[ACP] = a (2E)-enoyl-[ACP] + H2O [RHEA:13097]
  (3R)-hydroxydecanoyl-[ACP] = (2E)-decenoyl-[ACP] + H2O [RHEA:41860]
  (2E)-decenoyl-[ACP] = (3Z)-decenoyl-[ACP] [RHEA:23568]
  Location: Cytoplasm
  Evidence for the pathway: by sequence model

Pathway: fatty acid biosynthesis (lipid metabolism) in Azotobacter vinelandii (strain DJ / ATCC BAA-1303).
